Organism: Streptomyces lividans

Member: 5,10-methylenetetrahydrofolate reductase, gene metF, UniProt O54235, EC 1.5.1.54
  (6R)-5,10-methylene-5,6,7,8-tetrahydrofolate + NADH + H(+) => (6S)-5-methyl-5,6,7,8-tetrahydrofolate + NAD(+) [RHEA:19821]
  Cofactors: FAD

Pathway: tetrahydrofolate interconversion (one-carbon metabolism) in Streptomyces lividans.
